A drug

Properties
Formula: C22H24ClN3O. HCl
Exact mass: 417.1375
Mol weight: 418.36

Efficacy
Antiallergic, Antiasthmatic, H1 receptor antagonist

Diseases
Allergic rhinitis

Targets
HRH1

Pathways of the targets
Calcium signaling pathway (hsa04020)
Neuroactive ligand-receptor interaction (hsa04080)

Class
Anti-allergic agent
DG01557  Histamine receptor antagonist
DG01482  Histamine receptor H1 antagonist
Dermatological agent
DG03243  Atopic dermatitis agent

This drug is Azelastine hydrochloride (JP18/USP).
KEGG drug D00659
Also called: Astelin (TN)

Products
AZELASTINE (Ascend Laboratories), AZELASTINE HYDROCHLORIDE (A-S Medication Solutions), AZELASTINE HYDROCHLORIDE (A-S Medication Solutions), AZELASTINE HYDROCHLORIDE (Alembic Pharmaceuticals Limited), AZELASTINE HYDROCHLORIDE (Amneal Pharmaceuticals LLC), AZELASTINE HYDROCHLORIDE (Apotex Corp.), AZELASTINE HYDROCHLORIDE (Apotex Corp.), AZELASTINE HYDROCHLORIDE (Aurobindo Pharma Limited), AZELASTINE HYDROCHLORIDE (AvKARE), AZELASTINE HYDROCHLORIDE (Fosun Pharma USA), AZELASTINE HYDROCHLORIDE (Gland Pharma Limited), AZELASTINE HYDROCHLORIDE (NorthStar Rx LLC), AZELASTINE HYDROCHLORIDE (Preferred Pharmaceuticals), AZELASTINE HYDROCHLORIDE (Preferred Pharmaceuticals), AZELASTINE HYDROCHLORIDE (Proficient Rx LP), AZELASTINE HYDROCHLORIDE (Sandoz), AZELASTINE HYDROCHLORIDE (Somerset Therapeutics), AZELASTINE HYDROCHLORIDE (Sun Pharmaceutical Industries), AZELASTINE HYDROCHLORIDE (Sun Pharmaceutical Industries), AZELASTINE HYDROCHLORIDE OPHTHALMIC SOLUTION 0.05% (Alembic Pharmaceuticals)

Classification
Anatomical Therapeutic Chemical (ATC) classification > R RESPIRATORY SYSTEM > R01 NASAL PREPARATIONS > R01A DECONGESTANTS AND OTHER NASAL PREPARATIONS FOR TOPICAL USE > R01AC Antiallergic agents, excl. corticosteroids > R01AC03 Azelastine
Anatomical Therapeutic Chemical (ATC) classification > R RESPIRATORY SYSTEM > R06 ANTIHISTAMINES FOR SYSTEMIC USE > R06A ANTIHISTAMINES FOR SYSTEMIC USE > R06AX Other antihistamines for systemic use > R06AX19 Azelastine
Anatomical Therapeutic Chemical (ATC) classification > S SENSORY ORGANS > S01 OPHTHALMOLOGICALS > S01G DECONGESTANTS AND ANTIALLERGICS > S01GX Other antiallergics > S01GX07 Azelastine
USP drug classification > Ophthalmic Agents > Ophthalmic Anti-allergy Agents > Antihistamine > Azelastine
USP drug classification > Respiratory Tract/Pulmonary Agents > Antihistamines > Histamine (H1) Receptor Antagonists, Mildly/Non-sedating > Azelastine
Therapeutic category of drugs in Japan > 4  Agents affecting cellular function > 44  Allergic agents > 449  Miscellaneous > 4490  Miscellaneous
Classification of Japanese OTC drugs > Allergic agents > 52 Antihistamine based drugs
Classification of Japanese OTC drugs > Allergic agents > 53 Other allergic agents
Risk category of Japanese OTC drugs > Second-class OTC drugs > Inorganic and organic chemicals > Azelastine
Drug groups > Anti-allergic agent > DG01557  Histamine receptor antagonist > DG01482  Histamine receptor H1 antagonist > DG01036  Azelastine
Drug groups > Dermatological agent > DG03243  Atopic dermatitis agent
Drug classes > Anti-allergic agent > DG01482  Histamine receptor H1 antagonist
Drug classes > Dermatological agent > DG03243  Atopic dermatitis agent
Target-based classification of drugs > G Protein-coupled receptors > Rhodopsin family > Histamine > HRH1
Drugs listed in the Japanese Pharmacopoeia > Chemicals
Rx-to-OTC switch list in the USA [br08315.html]
Rx-to-OTC switch list in Japan [br08314.html]

Comment
Therapeutic category: 4490
ATC code: R01AC03 R06AX19 S01GX07
Chemical structure group: DG01036
Product (DG01036): D00659<JP/US>
Product (mixture): D11656<US>

Cross-references
CAS: 79307-93-0
PubChem: 7847725
LigandBox: D00659
NIKKAJI: J364.889C
